# Gsk3a (glycogen synthase kinase 3 alpha)

Organism: Rattus norvegicus
Source: PhosphoSitePlus regulatory sites

Modified sites with a known effect (1):
- S21 phosphorylation: SGRARTSsFAEPGGG | function: enzymatic activity, inhibited | process: apoptosis, altered | note: phosphorylation decreases apoptosis | PMID 11035810; 20841359

Protein type: EC 2.7.11.1; EC 2.7.11.26; KINASE; Kinase, protein; Protein kinase, CMGC; Protein kinase, Ser/Thr (non-receptor)
UniProt: P18265
